Candidate Homo sapiens genes, from OCR of the figure and alias matching: NDP, LYST, CDA

Caption: Capsule and cell wall biosynthesis. Activated nucleotide sugar donors (shown as NDP-hexagon) are synthesized in the cytosol. Some glycans, including the chitin and glucan polymers of the cell wall, are made directly from these cytosolic precursors by synthetic enzymes (green). Other glycan structures are made in the secretory pathway (ER/Golgi), including protein N- and O-linked glycans and capsule polymers. Nucleotide sugar precursors for these reactions are transported into the secretory compartment by NSTs (dark blue) for use by glycosyltransferase enzymes (purple) located there; this cartoon shows elongation and subsequent export of a capsule fiber (light blue). In many cases glycan synthetic reactions release an NDP moiety that is subsequently cleaved by NDPase (red); the resulting phosphate is exported by the phosphate transporter (orange) while the NMP product serves as an NST antiport substrate.
Paper: Unraveling synthesis of the cryptococcal cell wall and capsule. Zhuo A Wang, et al. Glycobiology. 2018 Oct;28(10):719-730. PMC6142866, Fig. 4
Pathway figure: Capsule and cell wall biosynthesis
